favipiravir
Rattus norvegicus, Comparative Toxicogenomics Database, MeSH C462182

Favipiravir results in increased expression of protein:
- Bax, Casp3, Il6, Muc1, Nos2, P2rx7, Rela (PMID 37942797)

Favipiravir results in decreased expression of protein:
- Bcl2 (PMID 37942797)

Favipiravir results in decreased activity of protein:
- Cat (PMID 37942797)

Effects on cell and tissue processes:
- favipiravir results in increased cellular response to oxidative stress, in Heart, Myoblasts, Cell Line (PMID 36152797)
- favipiravir affects glutathione metabolic process, in Lung (PMID 37942797)
- [favipiravir affects glutathione metabolic process] which results in decreased abundance of Glutathione, in Lung (PMID 37942797)
- favipiravir results in decreased glutathione peroxidase activity, in Lung (PMID 37942797)
- favipiravir results in increased lipid oxidation, in Lung (PMID 37942797)
- [favipiravir results in increased lipid oxidation] which results in increased abundance of Malondialdehyde, in Lung (PMID 37942797)
- favipiravir results in decreased superoxide dismutase activity, in Lung (PMID 37942797)
